1,2-(9Z-octadecenoyl)-sn-glycero-3-phosphocholine (cpd24366) in ModelSEED biochemistry

formula C44H84NO8P, charge 0, mass 785.0; SMILES CCCCCCCC/C=C\CCCCCCCC(=O)OC[C@H](COP(=O)([O-])OCC[N+](C)(C)C)OC(=O)CCCCCCC/C=C\CCCCCCCC; InChIKey SNKAWJBJQDLSFF-NVKMUCNASA-N

Synonyms: (2R)-2,3-bis[(9Z)-octadec-9-enoyloxy]propyl 2-(trimethylazaniumyl)ethyl phosphate; (R-(Z,Z))-(7-Oleoyl-4-oxido-10-oxo-3,5,9-trioxa-4-phosphaheptacos-18-enyl)trimethylammonium 4-oxide; 1,2-(9Z-octadecenoyl)-sn--glycero-3-phosphocholine; 1,2-di-(9Z-octadecenoyl)-sn-glycero-3-phosphocholine; 1,2-dioleoyl-L-alpha-lecithin; 1-(9Z)-octadecenoyl-2-(9Z)-octadecenoyl-sn-glycero-3-phosphocholine; 1-18:1-2-18:1-sn--glycerol-3-phosphocholine; 1-18:1-2-18:1-phosphatidylcholine

MetaCyc CPD-2181; ChEBI 74669

Formed in:
- H2O [inside] + ATP [inside] + 1,2-(9Z-octadecenoyl)-sn-glycero-3-phosphocholine [inside] => ADP [inside] + Phosphate [inside] + H+ [inside] + 1,2-(9Z-octadecenoyl)-sn-glycero-3-phosphocholine [outside] (rxn18207, EC 3.6.3.1)
- Oleoyl-CoA + 1-Oleoylglycerophosphocholine <=> CoA + 1,2-(9Z-octadecenoyl)-sn-glycero-3-phosphocholine (rxn50643)
- CDPcholine + 1,2-di-(9Z-octadecenoyl)-glycerol <=> CMP + H+ + 1,2-(9Z-octadecenoyl)-sn-glycero-3-phosphocholine (rxn51890)
- CDPcholine + 1,2-diolein <=> CMP + H+ + 1,2-(9Z-octadecenoyl)-sn-glycero-3-phosphocholine (rxn53664)
- dimyristoylphosphatidylcholine + 1,2-diolein <=> 1,2-Dimyristyl-sn-glycerol + 1,2-(9Z-octadecenoyl)-sn-glycero-3-phosphocholine (rxn54091)
- 1-Oleoylglycerophosphocholine + 1',3'-bis[1,2-di-(9Z-octadecenoyl)-sn-glycero-3-phospho]-glycerol <=> 1,2-(9Z-octadecenoyl)-sn-glycero-3-phosphocholine + 1'-[1,2-di-(9Z-octadecenoyl)-sn-glycero-3-phospho]-3'-[1-(9Z-octadecenoyl)-sn-glycero-3-phospho]-glycerol (rxn56390)
Consumed in:
- 1,2-(9Z-octadecenoyl)-sn-glycero-3-phosphocholine <=> 2 H+ + 1-18:2-2-18:1-phosphatidylcholine (rxn22846, EC 1.14.99.-)
- 1,2-(9Z-octadecenoyl)-sn-glycero-3-phosphocholine <=> 2 H+ + 1-(9Z-octadecenoyl)-2-(9Z,12Z-octadecadienoyl)-sn-glycero-3-phosphocholine (rxn22847, EC 1.14.99.-)
- O2 + 2 H+ + 1,2-(9Z-octadecenoyl)-sn-glycero-3-phosphocholine + 2 FERROCYTOCHROME-B5 <=> 2 H2O + 1-18:2-2-18:1-phosphatidylcholine + 2 FERRICYTOCHROME-B5 (rxn41575, EC 1.14.19.22)
- O2 + 2 H+ + 1,2-(9Z-octadecenoyl)-sn-glycero-3-phosphocholine + 2 FERROCYTOCHROME-B5 <=> 2 H2O + 1-(9Z-octadecenoyl)-2-(9Z,12Z-octadecadienoyl)-sn-glycero-3-phosphocholine + 2 FERRICYTOCHROME-B5 (rxn46310)
- H2O + 1,2-(9Z-octadecenoyl)-sn-glycero-3-phosphocholine <=> H+ + Oleate + (9Z-octadecenoyl)-sn-glycero-3-phosphocholine (rxn50857)
- 1,2-(9Z-octadecenoyl)-sn-glycero-3-phosphocholine + N-(acetyl)-sphing-4-enine <=> 1-Oleoylglycerophosphocholine + 1-(9Z-octadecenoyl)-N-(acetyl)-sphing-4-enine (rxn50858)
- 1,2-(9Z-octadecenoyl)-sn-glycero-3-phosphocholine + 1-O-hexadecyl-2-acetyl-sn-glycerol <=> 1-O-hexadecyl-2-acetyl-3-(9Z)-octadecenoyl-sn-glycerol + (9Z-octadecenoyl)-sn-glycero-3-phosphocholine (rxn50859)
- Chimyl alcohol + 1,2-(9Z-octadecenoyl)-sn-glycero-3-phosphocholine <=> 1-O-hexadecyl-3-(9Z)-octadecenoylglycerol + (9Z-octadecenoyl)-sn-glycero-3-phosphocholine (rxn50860)
- 1,2-(9Z-octadecenoyl)-sn-glycero-3-phosphocholine + 1-O-hexadecyl-2-O-methyl-sn-glycerol <=> 1-O-hexadecyl-2-O-methyl-3-(9Z)-octadecenoyl-sn-glycerol + (9Z-octadecenoyl)-sn-glycero-3-phosphocholine (rxn50861)
- 1,2-(9Z-octadecenoyl)-sn-glycero-3-phosphocholine + 1-hexadecanoyl-sn-glycerol <=> 1-hexadecanoyl-3-(9Z)-octadecenoyl-sn-glycerol + (9Z-octadecenoyl)-sn-glycero-3-phosphocholine (rxn50862)
- 1,2-(9Z-octadecenoyl)-sn-glycero-3-phosphocholine + 3-hexadecanoyl-sn-glycerol <=> 1-(9Z)-octadecenoyl-3-hexadecanoyl-sn-glycerol + (9Z-octadecenoyl)-sn-glycero-3-phosphocholine (rxn50863)
- 1,2-(9Z-octadecenoyl)-sn-glycero-3-phosphocholine + 2-palmitoylglycerol <=> 1-(9Z)-octadecenoyl-2-hexadecanoylglycerol + (9Z-octadecenoyl)-sn-glycero-3-phosphocholine (rxn50864)
- 1-Oleylglycerol + 1,2-(9Z-octadecenoyl)-sn-glycero-3-phosphocholine <=> 1,3-di-(9Z-octadecenoyl)-glycerol + (9Z-octadecenoyl)-sn-glycero-3-phosphocholine (rxn50865)
- 1,2-(9Z-octadecenoyl)-sn-glycero-3-phosphocholine + 3-(9Z-octadecenoyl)-sn-glycerol <=> 1,3-di-(9Z-octadecenoyl)-glycerol + (9Z-octadecenoyl)-sn-glycero-3-phosphocholine (rxn50866)
- 1,2-(9Z-octadecenoyl)-sn-glycero-3-phosphocholine + Oleoylethanolamide <=> 2-[(9Z)-octadecenoylamino]ethyl (9Z)-octadecenoate + (9Z-octadecenoyl)-sn-glycero-3-phosphocholine (rxn50867)
- Anandamide + 1,2-(9Z-octadecenoyl)-sn-glycero-3-phosphocholine <=> 2-[(5Z,8Z,11Z,14Z)-eicosatetraenoylamino]ethyl (9Z)-octadecenoate + (9Z-octadecenoyl)-sn-glycero-3-phosphocholine (rxn50868)
- 2 H2O + 1,2-(9Z-octadecenoyl)-sn-glycero-3-phosphocholine => 2 H+ + Glycerophosphocholine + 2 Oleate (rxn51259)
- H2O + 1,2-(9Z-octadecenoyl)-sn-glycero-3-phosphocholine => H+ + Oleate + 1-Oleoylglycerophosphocholine (rxn51279)
- 1-Palmitoylglycerophosphocholine + 1,2-(9Z-octadecenoyl)-sn-glycero-3-phosphocholine <=> 1-Oleoylglycerophosphocholine + 1-Hexadecanoyl-2-(9Z-octadecenoyl)-sn-glycero-3-phosphocholine (rxn51801)
- 1,2-(9Z-octadecenoyl)-sn-glycero-3-phosphocholine + 1,2-diolein <=> 1-Oleoylglycerophosphocholine + Glycerol trioleate (rxn51877)
- 1-Oleylglycerol + 1,2-(9Z-octadecenoyl)-sn-glycero-3-phosphocholine <=> 1-Oleoylglycerophosphocholine + di-(9Z)-octadecenoylglycerol (rxn51878)
- 1,2-(9Z-octadecenoyl)-sn-glycero-3-phosphocholine + 2-mono-C18:1 <=> 1-Oleoylglycerophosphocholine + 1,2-di-(9Z-octadecenoyl)-glycerol (rxn51879)
- H2O + 1,2-(9Z-octadecenoyl)-sn-glycero-3-phosphocholine => H+ + Oleate + 2-(9Z-octadecenoyl)-sn-glycero-3-phosphocholine (rxn54099)
- 1,2-(9Z-octadecenoyl)-sn-glycero-3-phosphocholine + N-(acetyl)-sphing-4-enine <=> 1-(9Z-octadecenoyl)-N-(acetyl)-sphing-4-enine + (9Z-octadecenoyl)-sn-glycero-3-phosphocholine (rxn55270)
- 1,2-(9Z-octadecenoyl)-sn-glycero-3-phosphocholine + 1'-[1,2-di-(9Z,12Z-octadecadienoyl)-sn-glycero-3-phospho]-3'-[1-(9Z,12Z-octadecadienoyl)-sn-glycero-3-phospho]-glycerol <=> 1-Oleoylglycerophosphocholine + 1'-[1,2-di-(9Z,12Z-octadecadienoyl)-sn-glycero-3-phospho]-3'-[1-(9Z,12Z-octadecadienoyl)-2-(9Z-octadecenoyl)-sn-glycero-3-phospho]-glycerol (rxn56408)
- S-Adenosyl-homocysteine + H+ + 1,2-(9Z-octadecenoyl)-sn-glycero-3-phosphocholine => S-Adenosyl-L-methionine + 1,2-di-(9Z-octadecenoyl)-sn-glycero-3-phospho-N,N-dimethylethanolamine (rxn56961)